Complex: LPAR2-TRIP6-NHERF2 complex, LPA stimulated
Species: Homo sapiens
Database: CORUM
Description: LPA2-TRIP6-NHERF2 ternary complex provides a novel ligand-dependent signal amplification mechanism that is required for LPA2-mediated full activation of antiapoptotic signaling. LPA2, TRIP6, and NHERF2 colocalize in cells as shown in LPA1/2 DKO MEFs (LPA1/2 double knock-out mouse embryonic fibroblasts) by fluorescence microscopy.
Synonyms: LPAR2-TRIP6-SLC9A3R2 complex, LPA stimulated
Functions: G protein-coupled receptor signaling pathway; negative regulation of apoptotic process
Disease: The LPA2-mediated antiapoptotic effect was abolished only when both CXXC- and PDZ-binding motifs were disrupted, indicating that the supramolecular complexes formed via the C-terminal tail of LPA2 are required for the full antiapoptotic function of LPA2, and thus play a critical role in the chemoprotective action of LPA in cancer cells.
Cell line: SKOV-3 cells, HEK 293T cells, LPA1/2 double knock-out mouse embryonic fibroblasts
Purification: coimmunoprecipitation; fluorescence microscopy
Reference: PMID 19293149

Subunits (3):
- LPAR2 (lysophosphatidic acid receptor 2): Lysophosphatidic acid receptor 2
- NHERF2 (NHERF family PDZ scaffold protein 2): Na(+)/H(+) exchange regulatory cofactor NHE-RF2
- TRIP6 (thyroid hormone receptor interactor 6): Thyroid receptor-interacting protein 6
